E 3040
Rattus, Comparative Toxicogenomics Database, MeSH C095803

Interactions in context:
- ABCC2 protein affects the export of E 3040 analog (PMID 15598971)
